Possible Homo sapiens genes, matched automatically to the figure's text: PTEN, CS, BRD4, LARP7, MEPCE, CDK9

Caption: Latency reversing agents induce HIV‐1 provirus replication by diverse mechanisms. Small molecule compounds identified as LRAs cause reactivation of HIV‐1 transcription/replication through at least four distinct mechanisms, organized into Groups (Table ), including: epigenetic modifiers (boxed in blue); chromatin modulators (purple); signaling effectors/modulators (orange); and RNA Pol II transcriptional elongation modulators (green). Epigenetic modifiers (blue), include HDAC and BET inhibitors that enhance viral transcription by modulating posttranslational modifications of core histone N‐terminal tails. Chromatin modulators (purple), include BAF inhibitors that regulate nucleosome positioning on the HIV‐1 5′ LTR (Nuc 0/1) and specifically disrupt Nuc 1 to allow activated transcription by RNA Polymerase II. Signaling effectors/modulators (orange) affect PI3K‐Akt, PKC‐NFκB, and Jak‐STAT5 pathways. Agonists activating PKC stimulate the transcription factor NFκB through activation of IKK and degradation of the inhibitor of NFκB (IκB). Signaling modulator 5HN also induces HIV‐1 expression through ROS‐stimulated IKK, and consequently NFκB activation. PI3K agonists directly activate PI3K, while disulfiram induces activation through this pathway by inhibiting the negative regulator PTEN, which also regulates IKK through the function of Akt. The JAK‐STAT pathway stimulates HIV expression through STAT5; benzotriazoles indirectly activate this effect by impairing STAT5 SUMOylation causing its retention in the nucleus. Signaling effector AV6 stimulates viral transcription by enhancing NFAT activity. Transcriptional elongation modulators (green) include SMAPP1, which enhances viral gene expression by activating Cdk9 of pTEFb, while aclacinomycin causes the dissociation of pTEFb from the inhibitory 7S snRNP complex. 5HN, 5‐hydroxynaphthalene‐1,4‐dion; AV6, antiviral 6; BAF, BRG1/BRM‐associated factor; BAFi, BAF complex inhibitor; BET, bromodomain and extra‐terminal; BETi, BET protein inhibitors; Brd4, bromodomain containing 4; CTD, C‐terminal domain; CycT1, cyclinT1; HADC, histone deacetylase; HDACI, histone deacetylase inhibitors; HEXIM1, hexamethylene bisacetamide inducible protein 1; HIV, human immunodeficiency virus; IKK, IκB kinase; IκB, inhibitor of κB; JAK, Janus kinase; LARP7, La ribonucleoprotein domain family member 7; LTR, long terminal repeat; MePCE, methylphosphate capping enzyme; NFAT, nuclear factor of activated T‐cells; NFκB, nuclear factor κ‐light‐chain‐enhancer of activated B cells; Nuc‐0/1, nucleosome‐0/1; PI3K, phosphoinositide 3‐kinases; PIP2, phosphatidylinositol (4,5)‐bisphosphate; PIP3, phosphatidylinositol (3,4,5)‐trisphosphate; PKC, protein kinase C; PP1, protein phosphatase 1; pTEFb, positive transcription elongation factor b; PTEN, phosphatase and tensin homolog; RNA Pol II, RNA polymerase II; ROS, reactive oxygen species; SMAPP1, small molecule activator of protein phosphatase 1; snRNP, small nuclear ribonucleoprotein; STAT5, signal transducer and activator of transcription 5; TCR, T cell receptor; TF, transcription factor; TLR, toll‐like receptor [Color figure can beviewed at wileyonlinelibrary.com]
Paper: Diversity of small molecule HIV‐1 latency reversing agents identified in low‐ and high‐throughput small molecule screens. Pargol Hashemi, et al. Med Res Rev. 2020 May;40(3):881-908. PMC7216841, F1
Pathway figure: Latency reversing agents induce HIV‐1 provirus replication by diverse mechanisms
